RHEA:72707: GMP(out) + GDP-beta-L-fucose(in) = GMP(in) + GDP-beta-L-fucose(out)

Left side:
- GMP [guanosine 5'-monophosphate(2−)] (outside): CHEBI:58115; formula C10H12N5O8P, charge -2; SMILES Nc1nc2c(ncn2[C@@H]2O[C@H](COP(=O)([O-])[O-])[C@@H](O)[C@H]2O)c(=O)[nH]1
- GDP-beta-L-fucose [GDP-β-L-fucose(2−)] (inside): CHEBI:57273; formula C16H23N5O15P2, charge -2; SMILES C[C@@H]1O[C@H](OP(=O)([O-])OP(=O)([O-])OC[C@H]2O[C@@H](n3cnc4c(=O)[nH]c(N)nc43)[C@H](O)[C@@H]2O)[C@@H](O)[C@H](O)[C@@H]1O
Right side:
- GMP [guanosine 5'-monophosphate(2−)] (inside): CHEBI:58115; formula C10H12N5O8P, charge -2; SMILES Nc1nc2c(ncn2[C@@H]2O[C@H](COP(=O)([O-])[O-])[C@@H](O)[C@H]2O)c(=O)[nH]1
- GDP-beta-L-fucose [GDP-β-L-fucose(2−)] (outside): CHEBI:57273; formula C16H23N5O15P2, charge -2; SMILES C[C@@H]1O[C@H](OP(=O)([O-])OP(=O)([O-])OC[C@H]2O[C@@H](n3cnc4c(=O)[nH]c(N)nc43)[C@H](O)[C@@H]2O)[C@@H](O)[C@H](O)[C@@H]1O
Reaction SMILES (left to right): NC1=NC2=C(N=CN2[C@@H]2O[C@H](COP(=O)([O-])[O-])[C@@H](O)[C@H]2O)C(=O)N1.C[C@@H]1O[C@H](OP(=O)([O-])OP(=O)([O-])OC[C@H]2O[C@@H](N3/C=N\C4=C3N=C(N)NC4=O)[C@H](O)[C@@H]2O)[C@@H](O)[C@H](O)[C@@H]1O>>NC1=NC2=C(N=CN2[C@@H]2O[C@H](COP(=O)([O-])[O-])[C@@H](O)[C@H]2O)C(=O)N1.C[C@@H]1O[C@H](OP(=O)([O-])OP(=O)([O-])OC[C@H]2O[C@@H](N3/C=N\C4=C3N=C(N)NC4=O)[C@H](O)[C@@H]2O)[C@@H](O)[C@H](O)[C@@H]1O
Status: approved, transport across a membrane, chemically balanced.
Cross-references: Reactome R-HSA-742345.5

Enzymes curated in Swiss-Prot (6 proteins, 6 organisms):
- Homo sapiens (Human): SLC35C1, GDP-fucose transporter 1 (Q96A29; experimental; PMID:11326280, PMID:27738779)
- Bos taurus (Bovine): SLC35C1, GDP-fucose transporter 1 (A6QM03; by similarity)
- Dictyostelium discoideum (Social amoeba): slc35c1, GDP-fucose transporter 1 (Q550W6; by similarity)
- Monosiga brevicollis (Choanoflagellate): slc35c1, GDP-fucose transporter 1 (A9UUB8; by similarity)
- Mus musculus (Mouse): Slc35c1, GDP-fucose transporter 1 (Q8BLX4; by similarity)
- Nematostella vectensis (Starlet sea anemone): slc35c1, GDP-fucose transporter 1 (A7S1L6; by similarity)

Literature: PMID:31462968, PMID:27738779
